Acetyl-CoA biosynthesis in Photobacterium profundum (strain SS9)

Class: Metabolic intermediate biosynthesis

Sub-pathway: acetyl-CoA from acetate
Step 1 of 2: Acetate kinase 1, gene ackA1 (PBPRA2798), UniProt Q6LNF6, EC 2.7.2.1
  acetate + ATP = acetyl phosphate + ADP [RHEA:11352]
  Cofactors: Mg(2+), Mn(2+)
  Location: Cytoplasm
  Function: Catalyzes the formation of acetyl phosphate from acetate and ATP. Can also catalyze the reverse reaction.
  Evidence for the pathway: by sequence model
Step 1 of 2: Acetate kinase 2, gene ackA2 (PBPRB0074), UniProt Q6LLD4, EC 2.7.2.1
  acetate + ATP = acetyl phosphate + ADP [RHEA:11352]
  Cofactors: Mg(2+), Mn(2+)
  Location: Cytoplasm
  Evidence for the pathway: by sequence model
